Organism: Escherichia coli O127:H6 (strain E2348/69 / EPEC)

Sub-pathway: ppGpp from GTP
Step 2 of 2: Guanosine-5'-triphosphate,3'-diphosphate pyrophosphatase, gene gppA (E2348C_4079), UniProt B7UMN4, EC 3.6.1.40
  guanosine 3'-diphosphate 5'-triphosphate + H2O = guanosine 3',5'-bis(diphosphate) + phosphate + H(+) [RHEA:13073]
  Function: Catalyzes the conversion of pppGpp to ppGpp. Guanosine pentaphosphate (pppGpp) is a cytoplasmic signaling molecule which together with ppGpp controls the 'stringent response', an adaptive process that allows bacteria to respond to amino acid starvation, resulting in the coordinated regulation of numerous cellular activities.
  Evidence for the pathway: by sequence model

Pathway: ppGpp biosynthesis (purine metabolism) in Escherichia coli O127:H6 (strain E2348/69 / EPEC).
